Organism: Rattus norvegicus
Source: CORUM 5.0

Subunits:
- Crkl
- Gab2
- Ntrk1
- Ptpn11
- c3g

Complex: C3G-Crkl-Shp2-Gab2-TrkA complex